SBML model, repository JianBro2020/Wellcome-Computational-Systems-Biology-2025: Apoptosis_signaling_pathway_revised_Panther

Created by CaSQ 1.3.3


Species
- Complex_br_(FADD/TRADD)_complex: symbol a89; levels 0-1
- Complex_br_(TRADD/RAIDD/_br_TRAF2/RIP)_complex: symbol a97; levels 0-1
- Complex_br_(I_kappa_B/NF_kappa_B)_complex: symbol a124; levels 0-1
- Complex_br_(Fos/c-Jun)_complex_c5: symbol a149; levels 0-1
- Complex_br_(Fos/c-Jun)_complex_c5_1: symbol a150; levels 0-1; fixed
- Complex_br_(FAS/DAXX/_br_FADD/FAS_br_ligand)_complex: symbol a350; levels 0-1
- Complex_br_(Bax/Bak)_complex: symbol a275; levels 0-1
- Complex_br_(Bcl-2/Bik)_complex: symbol a278; levels 0-1
- Complex_br_(IGFR2/Granzyme B)_complex: symbol a301; levels 0-1
- Complex_br_(TNFR1/TNF)_complex: symbol a320; levels 0-1
- Complex_br_(TNFR1/TNF/_br_MADD)_complex: symbol a330; levels 0-1
- Complex_br_(TNFR2/TNF/_br_TRAF2)_complex: symbol a339; levels 0-1
- Complex_br_(TNFR2/TNF)_complex: symbol a333; levels 0-1
- Complex_br_(TRAIL-R/TRAIL)_complex: symbol a270; levels 0-1
- Complex_br_(FAS/FAS_br_ligand)_complex: symbol a342; levels 0-1
- TNFR1: symbol a3; levels 0-1; fixed
- TNF: symbol a5; levels 0-1; fixed
- TRADD: symbol a7; levels 0-1; fixed
- FADD: symbol a8; levels 0-1; fixed
- RIP: symbol a26; levels 0-1; fixed
- TRAF2: symbol a27; levels 0-1; fixed
- RAIDD: symbol a28; levels 0-1; fixed
- Caspase 8: symbol a30; levels 0-1
- SODD: symbol a35; levels 0-1; fixed
- Flip: symbol a37; levels 0-1; fixed
- PI3K: symbol a38; levels 0-1
- PKCs: symbol a40; levels 0-1
- GCK: symbol a41; levels 0-1
- NIK: symbol a42; levels 0-1
- Cytochrome C_Mitochondria: symbol a46; levels 0-1; fixed
- Cytochrome C_c5: symbol a47; levels 0-1
- Bax: symbol a48; levels 0-1
- Bid_Mitochondria: symbol a50; levels 0-1
- Bak: symbol a51; levels 0-1
- Bad: symbol a52; levels 0-1; fixed
- Bim: symbol a53; levels 0-1
- Bok: symbol a54; levels 0-1; fixed
- Bcl-xS: symbol a55; levels 0-1; fixed
- Bcl-2: symbol a56; levels 0-1
- Bcl-xL: symbol a57; levels 0-1
- Bik: symbol a58; levels 0-1; fixed
- Blk: symbol a59; levels 0-1; fixed
- Bag: symbol a60; levels 0-1; fixed
- A1: symbol a61; levels 0-1; fixed
- Mcl1: symbol a62; levels 0-1; fixed
- Bcl-w: symbol a63; levels 0-1; fixed
- Bid_c5: symbol a64; levels 0-1; fixed
- AIF_Mitochondria: symbol a66; levels 0-1; fixed
- endoG_Mitochondria: symbol a67; levels 0-1; fixed
- AIF_c5: symbol a68; levels 0-1
- endoG_c5: symbol a69; levels 0-1
- Smac/Diablo_Mitochondria: symbol a70; levels 0-1; fixed
- Smac/Diablo_c5: symbol a71; levels 0-1
- HSP70: symbol a72; levels 0-1; fixed
- Caspase 10: symbol a98; levels 0-1
- Caspase 3: symbol a99; levels 0-1
- Caspase 7: symbol a100; levels 0-1
- GCKR: symbol a111; levels 0-1
- AKT: symbol a113; levels 0-1
- IKK: symbol a114; levels 0-1
- Pro-apoptotic_phenotype: symbol a115; levels 0-1
- I_kappa_B: symbol a118; levels 0-1; fixed
- NF_kappa_B: symbol a119; levels 0-1
- I_kappa_B_phosphorylated: symbol a121; levels 0-1
- Anti-apoptosis_phenotype: symbol a125; levels 0-1
- I_kappa_B_phosphorylated_ubiquitinated: symbol a127; levels 0-1
- ASK1: symbol a129; levels 0-1; fixed
- MKK3: symbol a130; levels 0-1; fixed
- MAPK: symbol a131; levels 0-1; fixed
- MEKK1: symbol a132; levels 0-1; fixed
- JNK: symbol a133; levels 0-1; fixed
- MKK7: symbol a134; levels 0-1; fixed
- SEK1: symbol a135; levels 0-1; fixed
- ASK1_phosphorylated: symbol a136; levels 0-1
- MKK3_phosphorylated: symbol a137; levels 0-1
- MAPK_phosphorylated: symbol a138; levels 0-1
- MEKK1_phosphorylated: symbol a139; levels 0-1
- MKK7_phosphorylated: symbol a140; levels 0-1
- SEK1_phosphorylated: symbol a141; levels 0-1
- JNK_phosphorylated: symbol a142; levels 0-1
- ATF: symbol a143; levels 0-1
- TNFR2: symbol a153; levels 0-1; fixed
- MADD: symbol a193; levels 0-1; fixed
- FAS: symbol a221; levels 0-1; fixed
- FAS_br_ligand: symbol a228; levels 0-1; fixed
- DAXX: symbol a235; levels 0-1; fixed
- TRAIL-R: symbol a266; levels 0-1; fixed
- TRAIL: symbol a267; levels 0-1; fixed
- Unknown_br_adaptor_unknown: symbol a273; levels 0-1
- Bi1: symbol a280; levels 0-1; fixed
- Apaf-1: symbol a282; levels 0-1
- Diva: symbol a284; levels 0-1; fixed
- c-IAP1,2: symbol a285; levels 0-1
- Caspase 9: symbol a287; levels 0-1
- IGFR2: symbol a296; levels 0-1
- Granzyme B: symbol a297; levels 0-1
- ds-RNA_rna: symbol a304; levels 0-1; fixed
- PACT: symbol a305; levels 0-1
- PKR: symbol a306; levels 0-1
- ELF2_alpha_: symbol a310; levels 0-1
- XIAP: symbol a312; levels 0-1
- P53: symbol a314; levels 0-1

Logical rules
- Complex_br_(FADD/TRADD)_complex: level 1 if a7 = 1 and a8 = 1 and a320 = 1; otherwise 0
   inputs: TRADD (activates), FADD (activates), Complex_br_(TNFR1/TNF)_complex (activates)
- Complex_br_(TRADD/RAIDD/_br_TRAF2/RIP)_complex: level 1 if a7 = 1 and a28 = 1 and a27 = 1 and a26 = 1 and a320 = 1; otherwise 0
   inputs: TRADD (activates), RAIDD (activates), TRAF2 (activates), RIP (activates), Complex_br_(TNFR1/TNF)_complex (activates)
- Complex_br_(I_kappa_B/NF_kappa_B)_complex: level 1 if a118 = 1 and a119 = 1; otherwise 0
   inputs: I_kappa_B (activates), NF_kappa_B (activates)
- Complex_br_(Fos/c-Jun)_complex_c5: level 1 if a150 = 1 and a142 = 1; otherwise 0
   inputs: Complex_br_(Fos/c-Jun)_complex_c5_1 (activates), JNK_phosphorylated (activates)
- Complex_br_(FAS/DAXX/_br_FADD/FAS_br_ligand)_complex: level 1 if a342 = 1 and a235 = 1 and a8 = 1; otherwise 0
   inputs: Complex_br_(FAS/FAS_br_ligand)_complex (activates), DAXX (activates), FADD (activates)
- Complex_br_(Bax/Bak)_complex: level 1 if (a60 = 1 or a63 = 1 or a280 = 1) and a51 = 1 and a48 = 1; otherwise 0
   inputs: Bak (activates), Bax (activates), Bag (activates), Bcl-w (activates), Bi1 (activates)
- Complex_br_(Bcl-2/Bik)_complex: level 1 if a58 = 1 and a56 = 1; otherwise 0
   inputs: Bik (activates), Bcl-2 (activates)
- Complex_br_(IGFR2/Granzyme B)_complex: level 1 if a297 = 1 and a296 = 1; otherwise 0
   inputs: Granzyme B (activates), IGFR2 (activates)
- Complex_br_(TNFR1/TNF)_complex: level 1 if a5 = 1 and a3 = 1; otherwise 0
   inputs: TNF (activates), TNFR1 (activates)
- Complex_br_(TNFR1/TNF/_br_MADD)_complex: level 1 if a320 = 1 and a193 = 1; otherwise 0
   inputs: Complex_br_(TNFR1/TNF)_complex (activates), MADD (activates)
- Complex_br_(TNFR2/TNF/_br_TRAF2)_complex: level 1 if a333 = 1 and a27 = 1; otherwise 0
   inputs: Complex_br_(TNFR2/TNF)_complex (activates), TRAF2 (activates)
- Complex_br_(TNFR2/TNF)_complex: level 1 if a153 = 1 and a5 = 1; otherwise 0
   inputs: TNFR2 (activates), TNF (activates)
- Complex_br_(TRAIL-R/TRAIL)_complex: level 1 if a266 = 1 and a267 = 1; otherwise 0
   inputs: TRAIL-R (activates), TRAIL (activates)
- Complex_br_(FAS/FAS_br_ligand)_complex: level 1 if a228 = 1 and a221 = 1; otherwise 0
   inputs: FAS_br_ligand (activates), FAS (activates)
- Caspase 8: level 1 if a30 = 1 and a89 = 1 and a35 = 0 or a30 = 1 and a97 = 1 and a37 = 0 or a30 = 1 and a350 = 1 and a37 = 0; otherwise 0
   inputs: Caspase 8 (activates), SODD (inhibits), Complex_br_(FADD/TRADD)_complex (activates), Complex_br_(TRADD/RAIDD/_br_TRAF2/RIP)_complex (activates), Flip (inhibits), Complex_br_(FAS/DAXX/_br_FADD/FAS_br_ligand)_complex (activates)
- PI3K: level 1 if a38 = 1 and a97 = 1; otherwise 0
   inputs: PI3K (activates), Complex_br_(TRADD/RAIDD/_br_TRAF2/RIP)_complex (activates)
- PKCs: level 1 if a40 = 1 and a97 = 1; otherwise 0
   inputs: PKCs (activates), Complex_br_(TRADD/RAIDD/_br_TRAF2/RIP)_complex (activates)
- GCK: level 1 if a41 = 1 and a97 = 1; otherwise 0
   inputs: GCK (activates), Complex_br_(TRADD/RAIDD/_br_TRAF2/RIP)_complex (activates)
- NIK: level 1 if (a97 = 1 or a339 = 1) and a42 = 1; otherwise 0
   inputs: NIK (activates), Complex_br_(TRADD/RAIDD/_br_TRAF2/RIP)_complex (activates), Complex_br_(TNFR2/TNF/_br_TRAF2)_complex (activates)
- Cytochrome C_c5: level 1 if a46 = 1 and a48 = 1 and a57 = 0; otherwise 0
   inputs: Cytochrome C_Mitochondria (activates), Bax (activates), Bcl-xL (inhibits)
- Bax: level 1 if (a50 = 1 or a53 = 1 or a52 = 1 or a55 = 1 or a54 = 1) and a275 = 1 and a56 = 0; otherwise 0
   inputs: Complex_br_(Bax/Bak)_complex (activates), Bcl-2 (inhibits), Bid_Mitochondria (activates), Bim (activates), Bad (activates), Bcl-xS (activates), Bok (activates)
- Bid_Mitochondria: level 1 if (a273 = 1 or a30 = 1 or a98 = 1) and a64 = 1 and a56 = 0; otherwise 0
   inputs: Bid_c5 (activates), Unknown_br_adaptor_unknown (activates), Bcl-2 (inhibits), Caspase 8 (activates), Caspase 10 (activates)
- Bak: level 1 if (a50 = 1 or a53 = 1 or a52 = 1 or a55 = 1 or a54 = 1) and a275 = 1 and a56 = 0; otherwise 0
   inputs: Complex_br_(Bax/Bak)_complex (activates), Bcl-2 (inhibits), Bid_Mitochondria (activates), Bim (activates), Bad (activates), Bcl-xS (activates), Bok (activates)
- Bim: level 1 if a53 = 1 and a62 = 0; otherwise 0
   inputs: Bim (activates), Mcl1 (inhibits)
- Bcl-2: level 1 if a56 = 1 and a59 = 0; otherwise 0
   inputs: Bcl-2 (activates), Blk (inhibits)
- Bcl-xL: level 1 if a57 = 1 and a284 = 1 and a59 = 0; otherwise 0
   inputs: Bcl-xL (activates), Blk (inhibits), Diva (activates)
- AIF_c5: level 1 if a66 = 1 and a51 = 1 and a72 = 0; otherwise 0
   inputs: AIF_Mitochondria (activates), Bak (activates), HSP70 (inhibits)
- endoG_c5: level 1 if a67 = 1 and a68 = 1; otherwise 0
   inputs: endoG_Mitochondria (activates), AIF_c5 (activates)
- Smac/Diablo_c5: level 1 if a70 = 1 and a51 = 1; otherwise 0
   inputs: Smac/Diablo_Mitochondria (activates), Bak (activates)
- Caspase 10: level 1 if a98 = 1 and a89 = 1 and a35 = 0 or a98 = 1 and a97 = 1 and a37 = 0 or a98 = 1 and a350 = 1 and a37 = 0 or a98 = 1 and a297 = 1; otherwise 0
   inputs: Caspase 10 (activates), Complex_br_(FADD/TRADD)_complex (activates), SODD (inhibits), Complex_br_(TRADD/RAIDD/_br_TRAF2/RIP)_complex (activates), Flip (inhibits), Complex_br_(FAS/DAXX/_br_FADD/FAS_br_ligand)_complex (activates), Granzyme B (activates)
- Caspase 3: level 1 if (a30 = 1 or a98 = 1) and a99 = 1 or (a98 = 1 or a30 = 1) and a99 = 1 or a99 = 1 and a285 = 0 and a312 = 0; otherwise 0
   inputs: Caspase 3 (activates), Caspase 8 (activates), Caspase 10 (activates), c-IAP1,2 (inhibits), XIAP (inhibits)
- Caspase 7: level 1 if (a98 = 1 or a30 = 1) and a100 = 1 or a100 = 1 and a98 = 1 and a285 = 0 and a312 = 0; otherwise 0
   inputs: Caspase 7 (activates), Caspase 10 (activates), Caspase 8 (activates), c-IAP1,2 (inhibits), XIAP (inhibits)
- GCKR: level 1 if a111 = 1 and a97 = 1; otherwise 0
   inputs: GCKR (activates), Complex_br_(TRADD/RAIDD/_br_TRAF2/RIP)_complex (activates)
- AKT: level 1 if a113 = 1 and a38 = 1; otherwise 0
   inputs: AKT (activates), PI3K (activates)
- IKK: level 1 if (a40 = 1 or a113 = 1 or a42 = 1) and a114 = 1; otherwise 0
   inputs: IKK (activates), PKCs (activates), AKT (activates), NIK (activates)
- Pro-apoptotic_phenotype: level 1 if a99 = 1 or a100 = 1 or a143 = 1 or a149 = 1 or a99 = 1 or a287 = 1 or a100 = 1 or a99 = 1 or a314 = 1; otherwise 0
   inputs: Caspase 3 (activates), Caspase 7 (activates), ATF (activates), Complex_br_(Fos/c-Jun)_complex_c5 (activates), Caspase 9 (activates), P53 (activates)
- NF_kappa_B: level 1 if a119 = 1; otherwise 0
   inputs: NF_kappa_B (activates)
- I_kappa_B_phosphorylated: level 1 if a118 = 1 and a114 = 1; otherwise 0
   inputs: I_kappa_B (activates), IKK (activates)
- Anti-apoptosis_phenotype: level 1 if a119 = 1; otherwise 0
   inputs: NF_kappa_B (activates)
- I_kappa_B_phosphorylated_ubiquitinated: level 1 if a121 = 1; otherwise 0
   inputs: I_kappa_B_phosphorylated (activates)
- ASK1_phosphorylated: level 1 if (a41 = 1 or a111 = 1) and a129 = 1 or (a350 = 1 or a330 = 1) and a129 = 1; otherwise 0
   inputs: ASK1 (activates), GCK (activates), GCKR (activates), Complex_br_(FAS/DAXX/_br_FADD/FAS_br_ligand)_complex (activates), Complex_br_(TNFR1/TNF/_br_MADD)_complex (activates)
- MKK3_phosphorylated: level 1 if a130 = 1 and a136 = 1; otherwise 0
   inputs: MKK3 (activates), ASK1_phosphorylated (activates)
- MAPK_phosphorylated: level 1 if a131 = 1 and a137 = 1; otherwise 0
   inputs: MAPK (activates), MKK3_phosphorylated (activates)
- MEKK1_phosphorylated: level 1 if (a41 = 1 or a111 = 1) and a132 = 1; otherwise 0
   inputs: MEKK1 (activates), GCK (activates), GCKR (activates)
- MKK7_phosphorylated: level 1 if (a139 = 1 or a136 = 1) and a134 = 1; otherwise 0
   inputs: MKK7 (activates), MEKK1_phosphorylated (activates), ASK1_phosphorylated (activates)
- SEK1_phosphorylated: level 1 if (a139 = 1 or a136 = 1) and a135 = 1; otherwise 0
   inputs: SEK1 (activates), MEKK1_phosphorylated (activates), ASK1_phosphorylated (activates)
- JNK_phosphorylated: level 1 if (a140 = 1 or a141 = 1) and a133 = 1; otherwise 0
   inputs: JNK (activates), MKK7_phosphorylated (activates), SEK1_phosphorylated (activates)
- ATF: level 1 if a143 = 1 and a138 = 1; otherwise 0
   inputs: ATF (activates), MAPK_phosphorylated (activates)
- Unknown_br_adaptor_unknown: level 1 if a270 = 1; otherwise 0
   inputs: Complex_br_(TRAIL-R/TRAIL)_complex (activates)
- Apaf-1: level 1 if a282 = 1 and a47 = 1; otherwise 0
   inputs: Apaf-1 (activates), Cytochrome C_c5 (activates)
- c-IAP1,2: level 1 if a285 = 1 and a71 = 1; otherwise 0
   inputs: c-IAP1,2 (activates), Smac/Diablo_c5 (activates)
- Caspase 9: level 1 if a287 = 1 and a282 = 1 and a285 = 0 and a312 = 0; otherwise 0
   inputs: Caspase 9 (activates), Apaf-1 (activates), c-IAP1,2 (inhibits), XIAP (inhibits)
- IGFR2: level 1 if a301 = 1; otherwise 0
   inputs: Complex_br_(IGFR2/Granzyme B)_complex (activates)
- Granzyme B: level 1 if a301 = 1; otherwise 0
   inputs: Complex_br_(IGFR2/Granzyme B)_complex (activates)
- PACT: level 1 if a305 = 1 and a304 = 1; otherwise 0
   inputs: PACT (activates), ds-RNA_rna (activates)
- PKR: level 1 if a306 = 1 and a305 = 1; otherwise 0
   inputs: PKR (activates), PACT (activates)
- ELF2_alpha_: level 1 if (a306 = 1 or a99 = 1 or a100 = 1) and a310 = 1; otherwise 0
   inputs: ELF2_alpha_ (activates), PKR (activates), Caspase 3 (activates), Caspase 7 (activates)
- XIAP: level 1 if a312 = 1 and a71 = 1; otherwise 0
   inputs: XIAP (activates), Smac/Diablo_c5 (activates)
- P53: level 1 if a314 = 1 and a306 = 1 or a314 = 1; otherwise 0
   inputs: P53 (activates), PKR (activates)